Drug: Benzoctamine hydrochloride (USAN)
KEGG drug D03089

[Properties]
* Formula: C18H19N. HCl
* Exact mass: 285.1284
* Mol weight: 285.8111

[Efficacy]
* Muscle relaxant, Sedative-hypnotic

[Classification]
* Anatomical Therapeutic Chemical (ATC) classification > N NERVOUS SYSTEM > N05 PSYCHOLEPTICS > N05B ANXIOLYTICS > N05BD Dibenzo-bicyclo-octadiene derivatives > N05BD01 Benzoctamine

[Comment]
* ATC code: N05BD01

[Cross-references]
* CAS: 10085-81-1
* PubChem: 17397244
* LigandBox: D03089
* NIKKAJI: J245.440H
